Lysine Metabolism in Escherichia coli HS
Subsystem of iEcHS_1320, a genome-scale metabolic model of Escherichia coli HS. It holds 3 reactions and 3 genes.

reaction | equation | compartment | EC | gene rule | PMID
Piperideine dehydrogenase | 2 H2O + NAD+ + Piperideine -> 5-Aminopentanoate + H+ + NADH | cytosol | 1.5.1 | garR [EcHS_A3314] | -
Glutarate-semialdehyde:NAD+ oxidoreductase | H2O + NAD+ + 5-Oxopentanoate <-> Glutarate + 2 H+ + NADH | cytosol | 1.2.1.20 | gabD [EcHS_A2796] | -
Glutaryl-CoA synthetase | ATP + CoA + Glutarate -> ADP + Glutaryl-CoA mitochondria + Phosphate | cytosol | 6.2.1.6 | sucD [EcHS_A0776] | -